fucoxanthin
Mus musculus, Comparative Toxicogenomics Database, MeSH C025164

Fucoxanthin results in increased expression of mRNA:
- Acox1, Ppara (PMID 20519145)

Fucoxanthin results in decreased expression of mRNA:
- Flg (PMID 27590588)
- Pparg (PMID 20519145)

Fucoxanthin results in decreased activity of protein:
- Hmgcr (PMID 20519145)

Fucoxanthin results in decreased expression of protein:
- Retn (PMID 20519145)

Interactions in context:
- fucoxanthin inhibits the reaction [Glucose results in decreased expression of ACTA1 mRNA] (PMID 33448797)
- fucoxanthin inhibits the reaction [Glucose results in decreased methylation of ADCY7 gene] (PMID 33448797)
- fucoxanthin inhibits the reaction [Glucose results in increased expression of ADCY7 mRNA] (PMID 33448797)
- fucoxanthin inhibits the reaction [Glucose results in increased expression of AK8 mRNA] (PMID 33448797)
- fucoxanthin inhibits the reaction [Carrageenan results in increased phosphorylation of AKT1 protein] (PMID 26418808)
- fucoxanthin inhibits the reaction [Glucose results in increased expression of ALCAM mRNA] (PMID 33448797)
- fucoxanthin inhibits the reaction [Glucose results in decreased expression of ANKRD61 mRNA] (PMID 33448797)
- fucoxanthin inhibits the reaction [Glucose results in decreased expression of ARHGDIB mRNA] (PMID 33448797)
- fucoxanthin inhibits the reaction [Glucose results in increased expression of ARMCX6 mRNA] (PMID 33448797)
- fucoxanthin inhibits the reaction [Glucose results in increased expression of ATG10 mRNA] (PMID 33448797)
- fucoxanthin inhibits the reaction [Glucose results in decreased expression of ATP2A1 mRNA] (PMID 33448797)
- fucoxanthin inhibits the reaction [Glucose results in increased expression of BAMBI mRNA] (PMID 33448797)
- fucoxanthin inhibits the reaction [Glucose results in increased expression of BCHE mRNA] (PMID 33448797)
- fucoxanthin inhibits the reaction [Glucose results in decreased expression of BMP8B mRNA] (PMID 33448797)
- fucoxanthin inhibits the reaction [Glucose results in increased expression of CASZ1 mRNA] (PMID 33448797)
- fucoxanthin inhibits the reaction [Carrageenan results in decreased activity of CAT protein] (PMID 26418808)
- fucoxanthin inhibits the reaction [Glucose results in decreased expression of CCDC116 mRNA] (PMID 33448797)
- fucoxanthin inhibits the reaction [Glucose results in increased expression of CCR10 mRNA] (PMID 33448797)
- fucoxanthin inhibits the reaction [Glucose results in increased expression of CD1D1 mRNA] (PMID 33448797)
- fucoxanthin inhibits the reaction [Glucose results in increased expression of CELSR1 mRNA] (PMID 33448797)
- fucoxanthin inhibits the reaction [Glucose results in increased expression of CEMIP mRNA] (PMID 33448797)
- fucoxanthin inhibits the reaction [Glucose results in decreased expression of CFP mRNA] (PMID 33448797)
- fucoxanthin inhibits the reaction [Glucose results in decreased expression of CNN1 mRNA] (PMID 33448797)
- fucoxanthin inhibits the reaction [Glucose results in decreased expression of COL7A1 mRNA] (PMID 33448797)
- fucoxanthin inhibits the reaction [Glucose results in decreased expression of CPQ mRNA] (PMID 33448797)
- fucoxanthin inhibits the reaction [Glucose results in increased expression of CRLF1 mRNA] (PMID 33448797)
- fucoxanthin inhibits the reaction [Glucose results in increased expression of CYP2E1 mRNA] (PMID 33448797)
- fucoxanthin inhibits the reaction [Glucose results in increased expression of DBIL5 mRNA] (PMID 33448797)
- fucoxanthin inhibits the reaction [Glucose results in increased expression of DISP2 mRNA] (PMID 33448797)
- fucoxanthin inhibits the reaction [Glucose results in decreased expression of DMTN mRNA] (PMID 33448797)
- fucoxanthin inhibits the reaction [Glucose results in decreased expression of DUSP13B mRNA] (PMID 33448797)
- fucoxanthin inhibits the reaction [Glucose results in increased expression of ELAPOR1 mRNA] (PMID 33448797)
- fucoxanthin inhibits the reaction [Glucose results in increased expression of ESRP1 mRNA] (PMID 33448797)
- fucoxanthin inhibits the reaction [Glucose results in decreased expression of FAM78B mRNA] (PMID 33448797)
- fucoxanthin inhibits the reaction [Glucose results in increased expression of FAM83C mRNA] (PMID 33448797)
- fucoxanthin inhibits the reaction [Glucose results in decreased expression of FAM98C mRNA] (PMID 33448797)
- fucoxanthin inhibits the reaction [Glucose results in decreased expression of FBP2 mRNA] (PMID 33448797)
- fucoxanthin inhibits the reaction [Glucose results in decreased expression of FCHO1 mRNA] (PMID 33448797)
- fucoxanthin inhibits the reaction [Glucose results in decreased expression of FGF1 mRNA] (PMID 33448797)
- fucoxanthin inhibits the reaction [Glucose results in increased expression of FGL2 mRNA] (PMID 33448797)
- fucoxanthin inhibits the reaction [Glucose results in increased expression of FV1 mRNA] (PMID 33448797)
- fucoxanthin inhibits the reaction [Glucose results in decreased expression of G6PD2 mRNA] (PMID 33448797)
- fucoxanthin inhibits the reaction [Glucose results in decreased expression of GASK1B mRNA] (PMID 33448797)
- fucoxanthin inhibits the reaction [Glucose results in decreased expression of GBP8 mRNA] (PMID 33448797)
- fucoxanthin inhibits the reaction [Glucose results in increased expression of GNG2 mRNA] (PMID 33448797)
- fucoxanthin inhibits the reaction [Glucose results in decreased expression of GPM6B mRNA] (PMID 33448797)
- fucoxanthin inhibits the reaction [Glucose results in decreased expression of GRIN1 mRNA] (PMID 33448797)
- fucoxanthin inhibits the reaction [Glucose results in decreased expression of GULO mRNA] (PMID 33448797)
- fucoxanthin inhibits the reaction [Glucose results in increased expression of GYPC mRNA] (PMID 33448797)
- fucoxanthin inhibits the reaction [Glucose results in decreased expression of HHAT mRNA] (PMID 33448797)
- fucoxanthin inhibits the reaction [Glucose results in decreased expression of HUNK mRNA] (PMID 33448797)
- fucoxanthin inhibits the reaction [Glucose results in decreased expression of ICA1L mRNA] (PMID 33448797)
- fucoxanthin inhibits the reaction [Glucose results in decreased expression of ICAM5 mRNA] (PMID 33448797)
- fucoxanthin inhibits the reaction [Glucose results in increased expression of IFI44 mRNA] (PMID 33448797)
- fucoxanthin inhibits the reaction [Glucose results in increased expression of IIGP1 mRNA] (PMID 33448797)
- fucoxanthin analog inhibits the reaction [Lipopolysaccharides results in increased expression of IL1B mRNA] (PMID 22735499)
- fucoxanthin inhibits the reaction [Lipopolysaccharides results in increased expression of and results in increased secretion of IL1B protein] (PMID 35616142)
- fucoxanthin inhibits the reaction [Glucose results in decreased expression of IL23R mRNA] (PMID 33448797)
- fucoxanthin inhibits the reaction [Glucose results in decreased expression of IL24 mRNA] (PMID 33448797)
- fucoxanthin analog inhibits the reaction [Lipopolysaccharides results in increased expression of IL6 mRNA] (PMID 22735499)
- fucoxanthin analog inhibits the reaction [Lipopolysaccharides results in increased expression of IL6 protein] (PMID 22735499)
- fucoxanthin inhibits the reaction [Lipopolysaccharides results in increased expression of and results in increased secretion of IL6 protein] (PMID 35616142)
- fucoxanthin inhibits the reaction [Glucose results in decreased expression of IRAG1 mRNA] (PMID 33448797)
- fucoxanthin inhibits the reaction [Glucose results in increased expression of IRF7 mRNA] (PMID 33448797)
- fucoxanthin inhibits the reaction [Dextran Sulfate results in increased phosphorylation of JAK2 protein] (PMID 39719254)
- fucoxanthin inhibits the reaction [Glucose results in increased expression of KAP mRNA] (PMID 33448797)
- fucoxanthin inhibits the reaction [Glucose results in decreased expression of KCNIP2 mRNA] (PMID 33448797)
- fucoxanthin inhibits the reaction [Glucose results in increased methylation of KCNIP2 gene] (PMID 33448797)
- fucoxanthin inhibits the reaction [Glucose results in decreased expression of LPCAT1 mRNA] (PMID 33448797)
- fucoxanthin inhibits the reaction [Glucose results in increased expression of LRRC61 mRNA] (PMID 33448797)
- fucoxanthin inhibits the reaction [Glucose results in increased expression of LTC4S mRNA] (PMID 33448797)
- fucoxanthin inhibits the reaction [Glucose results in increased expression of LY96 mRNA] (PMID 33448797)
- fucoxanthin inhibits the reaction [Glucose results in decreased expression of MAK mRNA] (PMID 33448797)
- fucoxanthin inhibits the reaction [Glucose results in decreased expression of MAMDC2 mRNA] (PMID 33448797)
- fucoxanthin inhibits the reaction [Glucose results in decreased expression of MAP3K13 mRNA] (PMID 33448797)
- fucoxanthin inhibits the reaction [Carrageenan results in increased phosphorylation of MAPK1 protein] (PMID 26418808)
- fucoxanthin inhibits the reaction [Lipopolysaccharides results in increased phosphorylation of MAPK1 protein] (PMID 35616142)
- fucoxanthin inhibits the reaction [Carrageenan results in increased phosphorylation of MAPK3 protein] (PMID 26418808)
- fucoxanthin inhibits the reaction [Lipopolysaccharides results in increased phosphorylation of MAPK3 protein] (PMID 35616142)
- fucoxanthin inhibits the reaction [Lipopolysaccharides results in increased phosphorylation of MAPK8 protein] (PMID 35616142)
- fucoxanthin inhibits the reaction [Lipopolysaccharides results in increased phosphorylation of MAPK9 protein] (PMID 35616142)
- fucoxanthin inhibits the reaction [Glucose results in increased expression of MFSD3 mRNA] (PMID 33448797)
- fucoxanthin inhibits the reaction [Glucose results in decreased expression of MYO7B mRNA] (PMID 33448797)
- fucoxanthin inhibits the reaction [Glucose results in decreased expression of NKD2 mRNA] (PMID 33448797)
- fucoxanthin analog inhibits the reaction [Lipopolysaccharides results in increased expression of NOS2 mRNA] (PMID 22735499)
- fucoxanthin analog inhibits the reaction [Lipopolysaccharides results in increased expression of NOS2 protein] (PMID 22735499)
- fucoxanthin inhibits the reaction [Carrageenan results in increased expression of NOS2 protein] (PMID 26418808)
- fucoxanthin inhibits the reaction [Glucose results in decreased expression of NRBP2 mRNA] (PMID 33448797)
- fucoxanthin inhibits the reaction [Glucose results in increased expression of NTM mRNA] (PMID 33448797)
- fucoxanthin inhibits the reaction [Glucose results in decreased expression of NXPE4 mRNA] (PMID 33448797)
- fucoxanthin inhibits the reaction [Glucose results in increased expression of OAS3 mRNA] (PMID 33448797)
- fucoxanthin inhibits the reaction [Dextran Sulfate results in decreased expression of OCLN protein] (PMID 39719254)
- fucoxanthin inhibits the reaction [Glucose results in decreased expression of OR1O4 mRNA] (PMID 33448797)
- fucoxanthin inhibits the reaction [Glucose results in increased expression of PACSIN1 mRNA] (PMID 33448797)
- fucoxanthin inhibits the reaction [Glucose results in increased expression of PCDH17 mRNA] (PMID 33448797)
- fucoxanthin inhibits the reaction [Glucose results in increased expression of PCDHGB6 mRNA] (PMID 33448797)
- fucoxanthin inhibits the reaction [Glucose results in decreased methylation of PIP5K1B gene] (PMID 33448797)
- fucoxanthin inhibits the reaction [Glucose results in increased expression of PIP5K1B mRNA] (PMID 33448797)
- fucoxanthin inhibits the reaction [Glucose results in decreased expression of PITPNM3 mRNA] (PMID 33448797)
- fucoxanthin inhibits the reaction [Glucose results in decreased expression of PSEN2 mRNA] (PMID 33448797)
- fucoxanthin analog affects the reaction [Lipopolysaccharides results in increased expression of PTGS2 mRNA] (PMID 22735499)
- fucoxanthin analog affects the reaction [Lipopolysaccharides results in increased expression of PTGS2 protein] (PMID 22735499)
- fucoxanthin inhibits the reaction [Carrageenan results in increased expression of PTGS2 protein] (PMID 26418808)
- fucoxanthin inhibits the reaction [Glucose results in increased expression of PTGS2OS mRNA] (PMID 33448797)
- fucoxanthin inhibits the reaction [Glucose results in decreased expression of RAB40B mRNA] (PMID 33448797)
- fucoxanthin inhibits the reaction [Lipopolysaccharides results in increased phosphorylation of RELA protein] (PMID 35616142)
- fucoxanthin inhibits the reaction [Lipopolysaccharides results in increased activity of RHOA protein] (PMID 35616142)
- fucoxanthin inhibits the reaction [Glucose results in increased expression of RIMBP3 mRNA] (PMID 33448797)
- fucoxanthin inhibits the reaction [Glucose results in increased expression of RTP4 mRNA] (PMID 33448797)
- fucoxanthin inhibits the reaction [Glucose results in increased expression of SHC4 mRNA] (PMID 33448797)
- fucoxanthin inhibits the reaction [Glucose results in decreased expression of SLC16A5 mRNA] (PMID 33448797)
- fucoxanthin inhibits the reaction [Glucose results in decreased expression of SLC18A2 mRNA] (PMID 33448797)
- fucoxanthin inhibits the reaction [Glucose results in increased expression of SLC6A18 mRNA] (PMID 33448797)
- fucoxanthin inhibits the reaction [Dextran Sulfate results in increased phosphorylation of STAT3 protein] (PMID 39719254)
- fucoxanthin inhibits the reaction [Glucose results in increased expression of STRIP2 mRNA] (PMID 33448797)
- fucoxanthin inhibits the reaction [Glucose results in decreased expression of SYN1 mRNA] (PMID 33448797)
- fucoxanthin inhibits the reaction [Glucose results in decreased expression of SYNPO2L mRNA] (PMID 33448797)
- fucoxanthin inhibits the reaction [Glucose results in decreased expression of TGFB1I1 mRNA] (PMID 33448797)
- fucoxanthin inhibits the reaction [Glucose results in increased expression of THSD7A mRNA] (PMID 33448797)
- fucoxanthin inhibits the reaction [Dextran Sulfate results in decreased expression of TJP1 protein] (PMID 39719254)
- fucoxanthin inhibits the reaction [Glucose results in decreased expression of TMEFF1 mRNA] (PMID 33448797)
- fucoxanthin inhibits the reaction [Glucose results in increased methylation of TMEFF1 gene] (PMID 33448797)
- fucoxanthin inhibits the reaction [Glucose results in decreased expression of TMEM229B mRNA] (PMID 33448797)
- fucoxanthin analog inhibits the reaction [Lipopolysaccharides results in increased expression of TNF mRNA] (PMID 22735499)
- fucoxanthin analog inhibits the reaction [Lipopolysaccharides results in increased expression of TNF protein] (PMID 22735499)
- fucoxanthin inhibits the reaction [Lipopolysaccharides results in increased expression of and results in increased secretion of TNF protein] (PMID 35616142)
- fucoxanthin inhibits the reaction [Glucose results in decreased expression of TNFSF13 mRNA] (PMID 33448797)
- fucoxanthin inhibits the reaction [Glucose results in decreased expression of TTC21A mRNA] (PMID 33448797)
- fucoxanthin inhibits the reaction [Glucose results in decreased expression of WNT7B mRNA] (PMID 33448797)
- fucoxanthin inhibits the reaction [Glucose results in decreased expression of ZFP521 mRNA] (PMID 33448797)
- fucoxanthin inhibits the reaction [Glucose results in increased expression of ZFP566 mRNA] (PMID 33448797)
- fucoxanthin inhibits the reaction [Glucose results in decreased expression of ZXDA mRNA] (PMID 33448797)

Effects on cell and tissue processes:
- fucoxanthin inhibits the reaction [Lipopolysaccharides results in increased activation of protein kinase B activity], in Lung (PMID 35616142)
- fucoxanthin inhibits the reaction [Carrageenan results in increased nitric oxide biosynthetic process], in Plasma (PMID 26418808)
- fucoxanthin inhibits the reaction [Lipopolysaccharides results in increased positive regulation of neutrophil extravasation], in Lung (PMID 35616142)
- fucoxanthin inhibits the reaction [Lipopolysaccharides results in increased positive regulation of p38MAPK cascade], in Lung (PMID 35616142)
- fucoxanthin inhibits the reaction [[Glucose affects reactive oxygen species metabolic process] which results in increased abundance of Reactive Oxygen Species], in Mesangial Cells, Cell Line, Transformed (PMID 33448797)
- fucoxanthin inhibits the reaction [Carrageenan results in decreased superoxide dismutase activity], in Tissues (PMID 26418808)
- fucoxanthin results in increased UV protection, in Skin (PMID 27590588)
- [fucoxanthin results in increased UV protection] which results in increased expression of CDX1 protein, in Skin (PMID 27590588)
- [fucoxanthin results in increased UV protection] which results in increased expression of FLG mRNA, in Skin (PMID 27590588)
- [fucoxanthin results in increased UV protection] which results in increased expression of FLG protein, in Skin (PMID 27590588)
